# Hydroxyethylpromethazine H1-Antihistamine Action (SMP0059710, PW060653)

Organism: Homo sapiens
Category: Metabolite Pathway / Drug Action

## Reactions
1. Transport: Calcium [Endoplasmic Reticulum] => Calcium [Cytoplasm]; transporter: Inositol 1,4,5-trisphosphate receptor type 1 (ITPR1)
2. Histamine H1 receptor (Homo sapiens)_Gαq (Homo sapiens)_Guanosine diphosphate_Gβγ (Homo sapiens) (HRH1, GNAQ, GNB1, GNG2) => Histamine_Histamine H1 receptor (Homo sapiens) (HRH1) + Guanosine triphosphate_Gαq (Homo sapiens) (GNAQ) + Gβγ (GNB1, GNG2); in Cell Membrane
3. Water + phosphatidylinositol 4,5-bisphosphate => 1,2-diacyl-sn-glycerol + Inositol 1,4,5-trisphosphate; catalyst: 1-phosphatidylinositol 4,5-bisphosphate phosphodiesterase beta-1 (PLCB1); in Cell Membrane

## Regulation
[Guanosine triphosphate:Gαq] activates (+) Phospholipase C, beta 1
Histamine activates (+) [Histamine H1 receptor:Gαq:Guanosine diphosphate:Gβγ]
1,2-Diacyl-sn-glycerol activates (+) protein kinase C beta
Inositol 1,4,5-trisphosphate activates (+) Inositol 1,4,5-trisphosphate receptor type 1 (ITPR1)
protein kinase C beta activates (+) Nuclear factor NF-kappa-B p105 subunit (NFKB1)
Calcium activates (+) protein kinase C beta
Hydroxyethylpromethazine inhibits (-) [Histamine:Histamine H1 receptor]

## Linked pathways
Mast Cells Release Histamine via Histamine

## Proteins
Gβ (GNB1, P62873); Protein kinase C beta type (PRKCB, P05771); Inositol 1,4,5-trisphosphate receptor type 1 (ITPR1, Q14643); Guanine nucleotide-binding protein G(q) subunit alpha (GNAQ, P50148); 1-phosphatidylinositol 4,5-bisphosphate phosphodiesterase beta-1 (PLCB1, Q9NQ66); Gγ (GNG2, P59768); Nuclear factor NF-kappa-B p105 subunit (NFKB1, P19838); Histamine H1 receptor (HRH1, P35367)

## Metabolites
1,2-diacyl-sn-glycerol; Calcium; Guanosine diphosphate; Guanosine triphosphate; Histamine; Hydroxyethylpromethazine; Inositol 1,4,5-trisphosphate; Water; phosphatidylinositol 4,5-bisphosphate

## Summary
Hydroxyethylpromethazine is a first-generation phenothiazine H1-antihistamine. H1-antihistamines interfere with the agonist action of histamine at the H1 receptor and are administered to attenuate inflammatory process in order to treat conditions such as allergic rhinitis, allergic conjunctivitis, and urticaria. Reducing the activity of the NF-κB immune response transcription factor through the phospholipase C and the phosphatidylinositol (PIP2) signalling pathways also decreases antigen presentation and the expression of pro-inflammatory cytokines, cell adhesion molecules, and chemotactic factors. Furthermore, lowering calcium ion concentration leads to increased mast cell stability which reduces further histamine release. First-generation antihistamines readily cross the blood-brain barrier and cause sedation and other adverse central nervous system (CNS) effects (e.g. nervousness and insomnia). Second-generation antihistamines are more selective for H1-receptors of the peripheral nervous system (PNS) and do not cross the blood-brain barrier. Consequently, these newer drugs elicit fewer adverse drug reactions.

## References
PMID 22035879, PMID 7913608, PMID 2174351, PMID 7680815, PMID 11118617, PMID 10760467, PMID 9628581, PMID 27108799, PMID 3095147, PMID 16710414, PMID 10833460, PMID 17974005